glutathione biosynthesis in Acinetobacter baylyi ADP1
Subsystem of OptFlux repository model iAbaylyiV4, a genome-scale metabolic model of Acinetobacter baylyi ADP1. It holds 2 reactions and 2 genes.
The model file names no subsystems; reactions are grouped by the subsystem or pathway that their identifiers have in BiGG, VMH, KEGG or MetaCyc, so a group may be only a fragment of its pathway.

- l-cysteine + l-glutamate + atp -> phosphate + l-gamma-glutamylcysteine + adp in the cytosol. glutamate--cysteine ligase, encoded by gshA [ACIAD3549].
- glycine + l-gamma-glutamylcysteine + atp -> phosphate + reduced glutathione + adp in the cytosol. glutathione synthase, encoded by gshB [ACIAD3518].

Genes: gshA, gshB